Reaction: NADP+ + cis-1,2-Dihydroxy-4-methylcyclohexa-3,5-diene-1-carboxylate <-> H+ + NADPH + CO2 + 4-Methylcatechol (SABIO-RK)